Organism: Homo sapiens
Modification: phosphorylation

Substrates and sites (the sources may list a subunit or partner of the modifying enzyme):
EGFR: Tyr1092 [REACH, SIGNOR; PMID 16263724, 19236842]; Tyr1197 [SIGNOR; PMID 16263724]

Enzyme: PTPRK
Protein name: Receptor-type tyrosine-protein phosphatase kappa